TSHZ1 (teashirt zinc finger homeobox 1)
Homo sapiens, CollecTRI2

Regulator class: DNA-binding transcription factor
Content: signed links from curated resources and from text mining of abstracts (ExTRI2); counts in brackets are statements of an increase or a decrease

Activated targets (2):
- PDX1 (pancreatic and duodenal homeobox 1): ExTRI2; PMID 25918232
- CLEC16A (C-type lectin domain containing 16A): ExTRI2; PMID 25918232

Repressed targets (1):
- MEIS3 (Meis homeobox 3): NTNU Curated; PMID 22399680

Targets with no sign in the literature, given a positive sign by the database's default rules (5):
- CXCR6 (C-X-C motif chemokine receptor 6): ExTRI2; PMID 24487590
- RTN4 (reticulon 4): ExTRI2; PMID 22320844
- FOXP2 (forkhead box P2): ExTRI2; PMID 29255003
- SERPINA1 (serpin family A member 1): ExTRI2; PMID 37847104
- PROKR2 (prokineticin receptor 2): ExTRI2; PMID 24487590
